Wortmannin
Rattus norvegicus, Comparative Toxicogenomics Database, MeSH D000077191

Wortmannin results in decreased activity of protein:
- Areg (PMID 12589827)
- Casp3 (PMID 21256120)
- Ngf (PMID 21975456)
- Slc1a1 (PMID 23262392)

Wortmannin affects the localization of protein:
- Abcb11, Abcc2 (PMID 12702492)

Wortmannin results in decreased phosphorylation of protein:
- Akt1 (PMID 26437446)
- Bad (PMID 15190125)

Wortmannin results in decreased secretion of protein:
- Cycs (PMID 21256120)
- Gast (PMID 19208342)

Wortmannin results in decreased localization of protein:
- Aifm1 (PMID 21256120)

Wortmannin results in decreased expression of protein:
- Becn1 (PMID 23604964)

Wortmannin results in increased expression of mRNA:
- Sod2 (PMID 20596034)

Interactions in context:
- Wortmannin inhibits the reaction [estradiol-17 beta-glucuronide affects the localization of ABCB11 protein] (PMID 20815017)
- Wortmannin inhibits the reaction [estradiol-17 beta-glucuronide affects the localization of ABCC2 protein] (PMID 20815017)
- Wortmannin inhibits the reaction [Taurolithocholic Acid results in decreased activity of and affects the localization of ABCC2 protein] (PMID 31300867)
- Wortmannin inhibits the reaction [bisphenol A results in decreased expression of ACOX1 mRNA] (PMID 23399309)
- Wortmannin inhibits the reaction [AGT protein results in increased cleavage of SREBF1 protein] (PMID 25398788)
- Wortmannin inhibits the reaction [AGT protein results in increased expression of POSTN mRNA] (PMID 15121739)
- Wortmannin inhibits the reaction [AGT protein results in increased phosphorylation of AKT1 protein] (PMID 15849355)
- Wortmannin inhibits the reaction [INS1 protein inhibits the reaction [Benzo(a)pyrene results in increased expression of AHR mRNA]] (PMID 26466350)
- Wortmannin inhibits the reaction [INS1 protein results in decreased expression of AHR mRNA] (PMID 26466350)
- Wortmannin inhibits the reaction [1,1-dimethylbutyl-1-deoxy-Delta(9)-THC inhibits the reaction [Magnesium deficiency results in decreased phosphorylation of AKT1 protein]] (PMID 30542433)
- Wortmannin inhibits the reaction [astringin results in increased phosphorylation of AKT1 protein] (PMID 22022464)
- Wortmannin inhibits the reaction [Cadmium Chloride results in increased phosphorylation of AKT1 protein] (PMID 21195169)
- Wortmannin inhibits the reaction [Carbon Tetrachloride results in increased phosphorylation of AKT1 protein] (PMID 18317400)
- Wortmannin inhibits the reaction [chaetoglobosins results in increased phosphorylation of AKT1 protein] (PMID 18040759)
- Wortmannin inhibits the reaction [Doxorubicin results in increased phosphorylation of and results in increased activity of AKT1 protein] (PMID 16825486)
- Wortmannin inhibits the reaction [EGF protein results in increased phosphorylation of AKT1 protein] (PMID 15849355)
- Wortmannin inhibits the reaction [GRK2 protein results in increased phosphorylation of AKT1 protein] (PMID 28759639)
- Wortmannin inhibits the reaction [GRN protein results in increased phosphorylation of AKT1 protein] (PMID 21820214)
- Wortmannin inhibits the reaction [hydroxyflutamide results in increased phosphorylation of AKT1 protein] (PMID 26437446)
- Wortmannin inhibits the reaction [INS1 protein results in increased phosphorylation of AKT1 protein] (PMID 11306697, 17962351)
- Wortmannin inhibits the reaction [INS protein results in increased phosphorylation of and results in increased activity of AKT1 protein] (PMID 17728140)
- Wortmannin inhibits the reaction [linsidomine results in increased phosphorylation of AKT1 protein] (PMID 17302912)
- Wortmannin inhibits the reaction [Mevinphos results in increased activity of and results in increased phosphorylation of AKT1 protein] (PMID 24462917)
- Wortmannin inhibits the reaction [NGF protein results in increased phosphorylation of AKT1 protein] (PMID 17324588)
- Wortmannin inhibits the reaction [Peroxynitrous Acid results in increased phosphorylation of AKT1 protein] (PMID 17302912)
- Wortmannin inhibits the reaction [Phycocyanin inhibits the reaction [Streptozocin results in decreased expression of AKT1 mRNA]] (PMID 32805344)
- Wortmannin inhibits the reaction [Resveratrol results in increased phosphorylation of AKT1 protein] (PMID 17346750)
- Wortmannin inhibits the reaction [Taurocholic Acid inhibits the reaction [Carbon Tetrachloride results in decreased phosphorylation of AKT1 protein]] (PMID 12388182)
- Wortmannin inhibits the reaction [Taurolithocholic Acid results in increased phosphorylation of AKT1 protein] (PMID 31300867)
- Wortmannin inhibits the reaction [Thapsigargin results in increased phosphorylation of AKT1 protein] (PMID 25398788)
- Wortmannin inhibits the reaction [TNF protein results in increased phosphorylation of AKT1 protein] (PMID 19810018)
- Wortmannin inhibits the reaction [Tunicamycin results in increased phosphorylation of AKT1 protein] (PMID 25398788)
- Wortmannin inhibits the reaction [Zinc Sulfate results in increased phosphorylation of AKT1 protein] (PMID 20100827)
- Wortmannin inhibits the reaction [bisphenol A results in decreased expression of APOB mRNA] (PMID 23399309)
- Wortmannin inhibits the reaction [[bisphenol A results in decreased expression of APOB mRNA] which results in decreased abundance of Triglycerides] (PMID 23399309)
- Wortmannin inhibits the reaction [INS1 protein inhibits the reaction [Benzo(a)pyrene results in increased expression of ARNT mRNA]] (PMID 26466350)
- Wortmannin inhibits the reaction [INS1 protein results in decreased expression of ARNT mRNA] (PMID 26466350)
- Wortmannin inhibits the reaction [dinitrophenyl-human serum albumin conjugate results in increased phosphorylation of ATF2 protein] (PMID 10611455)
- Wortmannin inhibits the reaction [Mannitol results in increased phosphorylation of BAD protein] (PMID 15786717)
- Wortmannin inhibits the reaction [ursodoxicoltaurine results in increased phosphorylation of and affects the localization of BAD protein] (PMID 15190125)
- Wortmannin inhibits the reaction [Phycocyanin inhibits the reaction [Streptozocin results in increased expression of BAX protein]] (PMID 32805344)
- Wortmannin inhibits the reaction [[1,1-dimethylbutyl-1-deoxy-Delta(9)-THC co-treated with Magnesium deficiency] results in increased expression of BCL2 protein] (PMID 30542433)
- Wortmannin inhibits the reaction [Propofol results in increased expression of BCL2 protein] (PMID 19703415)
- Wortmannin inhibits the reaction [Phycocyanin inhibits the reaction [Streptozocin results in decreased expression of BDNF protein]] (PMID 32805344)
- Wortmannin inhibits the reaction [manganese chloride results in increased expression of BECN1 protein] (PMID 23604964)
- Wortmannin inhibits the reaction [2,4,5,2',4',5'-hexachlorobiphenyl results in decreased activity of CASP3 protein] (PMID 24726520)
- Wortmannin inhibits the reaction [2,4,5,2',4',5'-hexachlorobiphenyl results in decreased activity of CASP8 protein] (PMID 24726520)
- Wortmannin inhibits the reaction [2,4,5,2',4',5'-hexachlorobiphenyl results in decreased activity of CASP9 protein] (PMID 24726520)
- Wortmannin inhibits the reaction [1,1-dimethylbutyl-1-deoxy-Delta(9)-THC inhibits the reaction [Magnesium deficiency results in decreased expression of CCND1 protein]] (PMID 30542433)
- Wortmannin inhibits the reaction [[lead acetate results in increased abundance of Lead] which results in increased expression of CCND1 protein] (PMID 18353414)
- Wortmannin inhibits the reaction [NGF protein promotes the reaction [YWHAB protein binds to CDC5L protein]] (PMID 20629186)
- Wortmannin inhibits the reaction [bisphenol A results in decreased expression of CPT1A mRNA] (PMID 23399309)
- Wortmannin inhibits the reaction [Resveratrol results in decreased activity of CXCL1 protein] (PMID 20117814)
- Wortmannin inhibits the reaction [Resveratrol results in decreased activity of CXCL2 protein] (PMID 20117814)
- Wortmannin inhibits the reaction [Atrazine promotes the reaction [FSHB protein results in increased expression of CYP11A1 mRNA]] (PMID 25253736)
- Wortmannin inhibits the reaction [FSHB protein results in increased expression of CYP11A1 mRNA] (PMID 25253736)
- Wortmannin inhibits the reaction [INS1 protein inhibits the reaction [Benzo(a)pyrene results in increased expression of CYP1A1 mRNA]] (PMID 26466350)
- Wortmannin inhibits the reaction [INS1 protein results in decreased expression of CYP1A1 mRNA] (PMID 26466350)
- Wortmannin inhibits the reaction [INS1 protein inhibits the reaction [Benzo(a)pyrene results in increased expression of CYP1A2 mRNA]] (PMID 26466350)
- Wortmannin inhibits the reaction [INS1 protein results in decreased expression of CYP1A2 mRNA] (PMID 26466350)
- Wortmannin inhibits the reaction [INS1 protein results in decreased expression of CYP1B1 mRNA] (PMID 26466350)
- Wortmannin inhibits the reaction [INS1 protein results in decreased expression of CYP2E1 mRNA] (PMID 11306697)
- Wortmannin inhibits the reaction [EGF protein results in increased uptake of Fructose] (PMID 15691865)
- Wortmannin inhibits the reaction [FGF1 protein results in increased expression of POSTN mRNA] (PMID 15121739)
- Wortmannin inhibits the reaction [15-deoxy-delta(12,14)-prostaglandin J2 results in increased expression of FOS mRNA] (PMID 11687581)
- Wortmannin inhibits the reaction [Atrazine promotes the reaction [FSHB protein results in increased expression of STAR mRNA]] (PMID 25253736)
- Wortmannin inhibits the reaction [FSHB protein results in increased expression of STAR mRNA] (PMID 25253736)
- Wortmannin inhibits the reaction [hydroxyflutamide results in decreased expression of GJA1 protein] (PMID 26437446)
- Wortmannin inhibits the reaction [Oleic Acid results in increased degradation of and results in decreased expression of GLP1R protein] (PMID 22925809)
- Wortmannin inhibits the reaction [GRK2 protein results in increased phosphorylation of GSK3B protein] (PMID 28759639)
- Wortmannin promotes the reaction [GRK2 protein promotes the reaction [GRK2 protein binds to PIK3CG protein]] (PMID 28759639)
- 2-(2-amino-3-methoxyphenyl)-4H-1-benzopyran-4-one promotes the reaction [Wortmannin inhibits the reaction [GRN protein results in decreased susceptibility to 1-methyl-4-phenyl-2,3-dihydropyridinium]] (PMID 21820214)
- U 0126 promotes the reaction [Wortmannin inhibits the reaction [GRN protein results in decreased susceptibility to 1-methyl-4-phenyl-2,3-dihydropyridinium]] (PMID 21820214)
- Wortmannin inhibits the reaction [GRN protein results in decreased susceptibility to 1-methyl-4-phenyl-2,3-dihydropyridinium] (PMID 21820214)
- Wortmannin inhibits the reaction [chaetoglobosins results in increased phosphorylation of GSK3B protein] (PMID 18040759)
- Wortmannin inhibits the reaction [Rosiglitazone results in increased phosphorylation of GSK3B protein] (PMID 19566839)
- Wortmannin inhibits the reaction [astringin results in increased expression of HMOX1 protein] (PMID 22022464)
- Wortmannin inhibits the reaction [naringenin results in increased expression of HMOX1 protein] (PMID 22709785)
- Wortmannin inhibits the reaction [Quercetin results in increased expression of HMOX1 mRNA] (PMID 22056766)
- Wortmannin inhibits the reaction [Resveratrol results in increased expression of HMOX1 protein] (PMID 20117814)
- Wortmannin inhibits the reaction [Resveratrol results in decreased activity of ICAM1 protein] (PMID 20117814)
- Wortmannin inhibits the reaction [Phycocyanin inhibits the reaction [Streptozocin results in decreased expression of IGF1 protein]] (PMID 32805344)
- Wortmannin inhibits the reaction [dinitrophenyl-human serum albumin conjugate results in increased expression of and results in increased secretion of IL4 protein] (PMID 10611455)
- Wortmannin inhibits the reaction [dinitrophenyl-human serum albumin conjugate results in increased expression of IL4 mRNA] (PMID 10611455)
- Wortmannin inhibits the reaction [Resveratrol results in decreased activity of IL6 protein] (PMID 20117814)
- Wortmannin inhibits the reaction [apigenin-6-C-(2''-O-rhamnopyranosyl)-fucopyranoside promotes the reaction [Glucose results in increased secretion of INS1 protein]] (PMID 19070612)
- Wortmannin inhibits the reaction [INS1 protein inhibits the reaction [Epinephrine results in increased transport of Fatty Acids, Nonesterified]] (PMID 15172182)
- Wortmannin inhibits the reaction [INS1 protein results in increased uptake of 2-(methylamino)isobutyric acid] (PMID 9877156)
- Wortmannin inhibits the reaction [Phycocyanin inhibits the reaction [Streptozocin results in decreased expression of INSR mRNA]] (PMID 32805344)
- Wortmannin inhibits the reaction [Phycocyanin inhibits the reaction [Streptozocin results in decreased expression of IRS1 mRNA]] (PMID 32805344)
- Wortmannin inhibits the reaction [Estradiol results in increased expression of KLF4 protein] (PMID 21484412)
- KNG1 protein inhibits the reaction [[Wortmannin co-treated with lysophosphatidic acid] results in increased phosphorylation of PTK2 protein] (PMID 10537051)
- Wortmannin inhibits the reaction [KNG1 protein results in increased phosphorylation of PTK2 protein] (PMID 10537051)
- Wortmannin inhibits the reaction [[alpha-Amino-3-hydroxy-5-methyl-4-isoxazolepropionic Acid co-treated with aniracetam] results in increased phosphorylation of MAPK1 protein] (PMID 15287886)
- Wortmannin inhibits the reaction [dinitrophenyl-human serum albumin conjugate results in increased activity of MAPK1 protein] (PMID 10611455)
- Wortmannin inhibits the reaction [[alpha-Amino-3-hydroxy-5-methyl-4-isoxazolepropionic Acid co-treated with aniracetam] results in increased phosphorylation of MAPK3 protein] (PMID 15287886)
- Wortmannin inhibits the reaction [dinitrophenyl-human serum albumin conjugate results in increased activity of MAPK3 protein] (PMID 10611455)
- Wortmannin inhibits the reaction [dinitrophenyl-human serum albumin conjugate results in increased phosphorylation of MAPK8 protein] (PMID 10611455)
- Wortmannin inhibits the reaction [dinitrophenyl-human serum albumin conjugate results in increased phosphorylation of MAPK9 protein] (PMID 10611455)
- Wortmannin inhibits the reaction [Adenosine Triphosphate results in increased activity of MMP9 protein] (PMID 20195827)
- Wortmannin inhibits the reaction [Resveratrol results in decreased activity of MPO protein] (PMID 20117814)
- Wortmannin inhibits the reaction [NCS1 protein results in increased phosphorylation of phosphatidylinositol 4-phosphate] (PMID 12471042)
- Wortmannin inhibits the reaction [Zinc Sulfate promotes the reaction [PTEN protein binds to NEDD4 protein]] (PMID 20100827)
- Wortmannin inhibits the reaction [NGF protein promotes the reaction [YWHAB protein binds to PRPF19 protein modified form]] (PMID 20629186)
- Wortmannin inhibits the reaction [Mevinphos results in increased expression of NOS2 protein] (PMID 24462917)
- Wortmannin affects the reaction [Carbon Tetrachloride results in increased phosphorylation of and results in increased activity of NOS3 protein] (PMID 18317400)
- [Troglitazone co-treated with Wortmannin] results in decreased expression of PCK1 mRNA (PMID 10446394)
- Wortmannin inhibits the reaction [nonylphenol results in decreased expression of PIK3R1 protein] (PMID 27832966)
- Wortmannin inhibits the reaction [Phycocyanin inhibits the reaction [Streptozocin results in decreased expression of PIK3R1 mRNA]] (PMID 32805344)
- Wortmannin inhibits the reaction [Progesterone inhibits the reaction [bisphenol A results in increased phosphorylation of PLN protein]] (PMID 28324061)
- Wortmannin inhibits the reaction [bisphenol A results in decreased expression of PPARA mRNA] (PMID 23399309)
- Wortmannin inhibits the reaction [bisphenol A results in decreased expression of PPARD mRNA] (PMID 23399309)
- Wortmannin inhibits the reaction [bisphenol A results in decreased expression of PPARG mRNA] (PMID 23399309)
- Wortmannin inhibits the reaction [nonylphenol results in decreased expression of PTEN protein] (PMID 27832966)
- Wortmannin inhibits the reaction [Phycocyanin inhibits the reaction [Streptozocin results in increased expression of PTEN mRNA]] (PMID 32805344)
- Wortmannin inhibits the reaction [Zinc Sulfate results in decreased expression of PTEN protein] (PMID 20100827)
- Wortmannin inhibits the reaction [Zinc Sulfate results in increased ubiquitination of PTEN protein] (PMID 20100827)
- [Wortmannin co-treated with lysophosphatidic acid] results in increased phosphorylation of PTK2 protein (PMID 10537051)
- Wortmannin inhibits the reaction [1,1-dimethylbutyl-1-deoxy-Delta(9)-THC inhibits the reaction [Magnesium deficiency results in decreased phosphorylation of RB1 protein]] (PMID 30542433)
- Wortmannin inhibits the reaction [[lead acetate results in increased abundance of Lead] which results in increased phosphorylation of RB1 protein] (PMID 18353414)
- Wortmannin inhibits the reaction [Mevinphos results in increased activity of RELA protein] (PMID 24462917)
- Wortmannin inhibits the reaction [Phycocyanin inhibits the reaction [Streptozocin results in increased expression of RELA protein]] (PMID 32805344)
- Wortmannin inhibits the reaction [Cadmium Chloride results in increased phosphorylation of RPS6KB1 protein] (PMID 21195169)
- Wortmannin inhibits the reaction [SCT results in increased susceptibility to Ursodeoxycholic Acid] (PMID 22194894)
- Wortmannin inhibits the reaction [SCT results in increased susceptibility to Ursodeoxycholic Acid analog] (PMID 22194894)
- Wortmannin inhibits the reaction [Ursodeoxycholic Acid analog results in increased activity of SCT] (PMID 22194894)
- Wortmannin inhibits the reaction [nonylphenol results in increased expression of SHBG mRNA] (PMID 27832966)
- Wortmannin inhibits the reaction [Carbamazepine results in increased activity of SLC1A1 protein] (PMID 16150575)
- Wortmannin inhibits the reaction [Pregabalin results in increased activity of SLC1A1 protein] (PMID 22511482)
- Wortmannin inhibits the reaction [Progesterone results in increased activity of SLC1A1 protein] (PMID 23602688)
- Wortmannin inhibits the reaction [4-hydroxyisoleucine results in increased localization of SLC2A4 protein] (PMID 22610671)
- Wortmannin inhibits the reaction [AICA ribonucleotide results in increased localization of SLC2A4 protein] (PMID 11978788)
- Wortmannin inhibits the reaction [Fructose results in increased expression of and results in increased activity of SLC2A5 protein] (PMID 15691865)
- Wortmannin inhibits the reaction [Glucose results in increased cleavage of SREBF1 protein] (PMID 22031849)
- [Wortmannin co-treated with manganese chloride] results in decreased expression of TH protein (PMID 23604964)
- Wortmannin inhibits the reaction [Phycocyanin inhibits the reaction [Streptozocin results in increased expression of TNF protein]] (PMID 32805344)
- Wortmannin inhibits the reaction [Diethylnitrosamine results in increased expression of TP53 protein] (PMID 11751435)
- Wortmannin inhibits the reaction [Diethylnitrosamine results in increased phosphorylation of TP53 protein] (PMID 11751435)

Effects on cell and tissue processes:
- Wortmannin inhibits the reaction [Rosiglitazone results in decreased apoptotic DNA fragmentation], in Myocytes, Cardiac (PMID 19566839)
- Dexmedetomidine inhibits the reaction [Wortmannin results in increased apoptotic process], in Cerebral Cortex, Neurons, Cells, Cultured (PMID 20003127)
- Wortmannin inhibits the reaction [Isoflurane inhibits the reaction [Oxygen deficiency results in increased apoptotic process]], in Myocytes, Cardiac (PMID 16249675)
- Wortmannin inhibits the reaction [Minocycline results in decreased apoptotic process], in Cerebellum, Neurons, Cells, Cultured (PMID 15569265)
- Wortmannin inhibits the reaction [Peroxynitrous Acid inhibits the reaction [Etoposide results in increased apoptotic process]], in Cerebral Cortex, Neurons, Cells, Cultured (PMID 17302912)
- Wortmannin inhibits the reaction [Propofol inhibits the reaction [Hydrogen Peroxide results in increased apoptotic process]], in Cell Line, Myocardium (PMID 19703415)
- Wortmannin inhibits the reaction [ursodoxicoltaurine inhibits the reaction [Neurotoxins results in increased apoptotic process]], in Cerebellar Cortex, Neurons (PMID 15190125)
- Wortmannin promotes the reaction [Aldosterone results in increased apoptotic process], in Podocytes, Cells, Cultured (PMID 19590239)
- Wortmannin promotes the reaction [Ouabain results in increased apoptotic process], in Myocytes, Cardiac, Cells, Cultured (PMID 20435043)
- Wortmannin results in increased apoptotic process, in Fibroblasts, Cell Line (PMID 8710373)
- Wortmannin results in increased apoptotic process, in Cerebral Cortex, Neurons, Cells, Cultured (PMID 20003127)
- Wortmannin results in decreased autophagy, in Dopaminergic Neurons, Cell Line (PMID 30796443)
- Wortmannin inhibits the reaction [Progesterone inhibits the reaction [bisphenol A results in increased cardiac muscle cell contraction]], in Heart Ventricles, Myocytes, Cardiac (PMID 28324061)
- Wortmannin inhibits the reaction [Rosiglitazone results in increased cardiac muscle contraction], in Heart (PMID 19566839)
- Wortmannin inhibits the reaction [Morphine results in increased cell chemotaxis], in Microglia, Cells, Cultured (PMID 15647486)
- Wortmannin results in decreased cell population proliferation, in Neuroglia, Cell Line, Transformed (PMID 20578043)
- Wortmannin inhibits the reaction [[isoquercitrin affects glucose import] which results in increased uptake of Deoxyglucose], in Muscle, Skeletal (PMID 32692981)
- Wortmannin inhibits the reaction [[Sodium Chloride deficiency results in increased hypotonic response] which results in increased secretion of Taurine], in Hippocampus (PMID 11512036)
- Wortmannin inhibits the reaction [Hemin inhibits the reaction [[Nicotine co-treated with Estradiol] promotes the reaction [Phenylephrine results in increased negative regulation of heart rate involved in baroreceptor response to increased systemic arterial blood pressure]]], in Cardiovascular System (PMID 26597895)
- Wortmannin inhibits the reaction [[lead acetate affects nitric oxide metabolic process] which results in increased secretion of Nitric Oxide], in Aorta (PMID 32791093)
- Wortmannin inhibits the reaction [[Mevinphos affects nitric oxide metabolic process] which results in increased abundance of 3-nitrotyrosine], in Medulla Oblongata (PMID 24462917)
- Wortmannin inhibits the reaction [[Phenylephrine co-treated with lead acetate] affects nitric oxide metabolic process], in Aorta (PMID 32791093)
- Wortmannin inhibits the reaction [manganese chloride results in increased positive regulation of autophagy], in Pars Compacta (PMID 23604964)
- Wortmannin results in decreased positive regulation of autophagy, in Pars Compacta (PMID 23604964)
- [Wortmannin results in decreased positive regulation of autophagy] which results in increased susceptibility to manganese chloride, in Pars Compacta (PMID 23604964)
- Wortmannin inhibits the reaction [GRK2 protein results in increased positive regulation of cell size], in Heart Ventricles, Myocytes, Cardiac, Cells, Cultured (PMID 28759639)
- Wortmannin inhibits the reaction [Morphine results in increased positive regulation of cell size], in Microglia, Cells, Cultured (PMID 15647486)
- Wortmannin promotes the reaction [Endosulfan results in increased positive regulation of cysteine-type endopeptidase activity involved in apoptotic signaling pathway], in Dopaminergic Neurons, Cell Line (PMID 30796443)
- Wortmannin inhibits the reaction [Antigens results in increased positive regulation of hydrogen peroxide biosynthetic process], in Basophils, Cell Line, Tumor (PMID 19467708)
- Wortmannin inhibits the reaction [ginsenoside Re results in increased positive regulation of large conductance calcium-activated potassium channel activity], in Arteries, Muscle, Smooth, Vascular, Cell Line (PMID 17878692)
- Wortmannin inhibits the reaction [[lead acetate results in increased abundance of Lead] which results in increased positive regulation of neuron death], in Hippocampus, Neurons, Cells, Cultured (PMID 18353414)
- Wortmannin inhibits the reaction [Atrazine promotes the reaction [FSHB protein results in increased positive regulation of progesterone secretion]], in Granulosa Cells, Cells, Cultured (PMID 25253736)
- Wortmannin inhibits the reaction [FSHB protein results in increased positive regulation of progesterone secretion], in Granulosa Cells, Cells, Cultured (PMID 25253736)
- Wortmannin promotes the reaction [Thapsigargin results in increased positive regulation of store-operated calcium channel activity], in Basophils, Cell Line, Tumor (PMID 19467708)
- Wortmannin promotes the reaction [Antigens results in increased positive regulation of superoxide anion generation], in Basophils, Cell Line, Tumor (PMID 19467708)
- Wortmannin inhibits the reaction [Mevinphos affects regulation of blood pressure], in Medulla Oblongata (PMID 24462917)
- Wortmannin inhibits the reaction [lead acetate inhibits the reaction [Phenylephrine results in increased vasoconstriction]], in Aorta (PMID 32791093)
- Wortmannin promotes the reaction [Phenylephrine results in increased vasoconstriction], in Aorta (PMID 32791093)
